10 reactions in ModelSEED biochemistry, ordered through shared intermediates.

1. rxn03909 | 1-Deoxy-D-xylulose-5-phosphate pyruvate-lyase (carboxylating) | Pyruvate + H+ + Glyceraldehyde3-phosphate <=> CO2 + 1-deoxy-D-xylulose5-phosphate | EC 2.2.1.7; dG'0 -8.1 +/- 1.3 kcal/mol (Group contribution)
2. rxn27289 | thiazole synthase | 1-deoxy-D-xylulose5-phosphate + Iminoglycine + Thiocarboxyadenylated-ThiS-Proteins <=> 2 H2O + H+ + 2-[(2R,5Z)-2-Carboxy-4-methylthiazol-5(2H)-ylidene]ethyl phosphate + Thi-S | EC 2.8.1.10
3. rxn25839 | ATP:[ThiS] adenylyltransferase | ATP + H+ + Thi-S <=> PPi + Adenylated-ThiS-Proteins | EC 2.7.7.73, 2.7.7.M15
4. rxn25838 | RXN-9788.c | H+ + Adenylated-ThiS-Proteins + ThiI-S-sulfanylcysteine <=> AMP + Sulfur-Carrier-Proteins-ThiI + Thiocarboxyadenylated-ThiS-Proteins
5. rxn43884 | unnamed reaction | Sulfur-Carrier-Proteins-ThiI <=> L-Cysteine-Desulfurases
6. rxn26037 | IscS | L-Cysteine + L-Cysteine-Desulfurases <=> L-Alanine + H+ + Persulfurated-L-cysteine-desulfurases | EC 2.8.1.7
7. rxn21631 | 2-iminoacetate synthase | S-Adenosyl-L-methionine + L-Tyrosine + Donor-H2 <=> L-Methionine + 2 H+ + p-Cresol + 5'-Deoxyadenosine + Iminoglycine + Acceptor | EC 4.1.99.19
8. rxn42709 | unnamed reaction | NADPH + S-Adenosyl-L-methionine + L-Tyrosine => NADP + L-Methionine + p-Cresol + 5'-Deoxyadenosine + Iminoglycine | EC 4.1.99.19
9. rxn42413 | L-cysteine:[enzyme cysteine] sulfurtransferase | L-Cysteine + L-Cysteine-Desulfurases <=> L-Alanine + C15812
10. rxn43837 | unnamed reaction | C15812 + Adenylated-ThiS-Proteins + 2 Reduced-ferredoxins <=> AMP + 2 Oxidized-ferredoxins + Sulfur-Carrier-Proteins-ThiI + Thiocarboxyadenylated-ThiS-Proteins

The MetaCyc pathway above is thiazole biosynthesis I (facultative anaerobic bacteria).
Classes: Thiazole Biosynthesis; Thiamine Biosynthesis; Vitamin Biosynthesis; Cofactor, Prosthetic Group, Electron Carrier, and Vitamin Biosynthesis
Contained in: superpathway of thiamine diphosphate biosynthesis I
Contains: L-alanine biosynthesis III